Possible Homo sapiens genes, matched automatically to the figure's text: SFN, REXO2, HIF1A, EPAS1, HIF3A, ARNT, ARNT2, BMAL1, NEFM, MAP1LC3A, AN, VEGFA, VEGFB, VEGFC, VEGFD, PGF, MMP9

Caption: The anti-angiogenesis, anti-metastasis and autophagy activities of SFN: a Sulforaphane (SFN) inhibits transcription factors hypoxia-inducible factor (HIF)-1alpha, nuclear factor-kappaB (NFkB), and proto-oncogene myc (c-Myc), resulting in the downregulation of key angiogenic and metastatic regulators, vascular endothelial growth factor (VEGF) and matrix metallopeptidase 9 (MMP-9), and thus, the reduction of angiogenic and metastatic potential. b SFN induces the recruitment and increases the expression of LC3 to autophagosomes, thus, increasing the activation of the autophagy pathway
Paper: The role of Sulforaphane in cancer chemoprevention and health benefits: a mini-review. Reza Bayat Mokhtari, et al. J Cell Commun Signal. 2018 Mar;12(1):91-101. PMC5842175, F3
Pathway figure: The role of Sulforaphane in cancer chemoprevention and health benefits: a mini-review
